Regulated entity: NLRP3
Type: protein
Organism: Homo sapiens
Identifier: Q96P20
Protein name: NACHT, LRR and PYD domains-containing protein 3

Curated causal relations that act on it:
ROS (stimulus) up-regulates the activity of NLRP3 (indirect).
  Evidence (PMID 28531279): Different mechanisms have been proposed for NLRP3 activation, including potassium efflux, calcium influx, reactive oxygen species (ROS), oxidized mitochondrial DNA, translocation of cardiolipin from the inner mitochondrial membrane, phagosome destabilization, perturbation in cell volume and pore-formation mechanisms driven by the host or bacteria

TLRs (protein family: TLR4, TLR3, TLR5, TLR2, TLR1, TLR10, TLR9, TLR8, TLR7, TLR6) increases the expression of NLRP3 (indirect).
  Evidence (PMID 28531279): The activation of NLRP3 inflammasomes in macrophages requires two stimuli. The first signal, called priming, is provided by an inflammatory stimulus such as TLRs and TNF-α receptor (TNFR) that leads to NF-κB-mediated NLRP3 expression and post-translational modifications of NLRP3

PTPN22 (Tyrosine-protein phosphatase non-receptor type 22) up-regulates the activity of NLRP3 by dephosphorylation.
  Evidence (PMID 28786745; Homo sapiens): Further, this explains how loss of PTPN22 and subsequent enhanced NLRP3 phosphorylation mediate a decrease in NLRP3 inflammasome activation. Upon NLRP3 activation, PTPN22 dephosphorylates NLRP3 and thereby protects it from degradation, allowing robust inflammasome activity (summarized in Fig.S6).

MAPK8 (Mitogen-activated protein kinase 8) up-regulates the activity of NLRP3 by phosphorylation at Ser198 (GKTKTCEsPVSPIKM).
  Evidence (PMID 28943315; in vitro): JNK1-mediated NLRP3 S194 phosphorylation is critical for NLRP3 deubiquitination and facilitates its self-association and the subsequent inflammasome assembly.
  Evidence (PMID 32787872; Homo sapiens): Ethanol induced JNK1 phosphorylation activated the NLRP3 inflammasome that induced caspase-1 dependent mitophagy inhibition, thereby exacerbating ROS accumulation and causing cell death. However, recent studies suggested that Ser 194 phosphorylation of NLRP3 was essential for the control of inflammasome activation and that JNK1 directly phosphorylates NLRP3, which stimulates the self-association and oligomerization of NLRP3 [ xref , xref ].

MINK1 (Misshapen-like kinase 1) up-regulates the activity of NLRP3 by phosphorylation.
  Evidence (PMID 34480147; Homo sapiens): MINK1-mediated NLRP3 phosphorylation at Ser725 is critical for inflammasome activation. These results suggest that MINK1 promotes NLRP3 inflammasome activation via direct interaction with NLRP3. To determine whether MINK1 phosphorylated NLRP3 directly, we used Phos-tag SDS–PAGE to detect the phosphorylation of NLRP3.

PAK1 (Serine/threonine-protein kinase PAK 1) up-regulates the activity of NLRP3 by phosphorylation at Thr659 (KIEINLStRMDHMVS).
  Evidence (PMID 33432150; Homo sapiens): Pak1 phosphorylates NLRP3 and triggers inflammasome activation.
  Evidence (PMID 33432150; Homo sapiens, HEK-293T cell): Pak1 phosphorylates NLRP3 to promote inflammasome activation.

PRKD1 (Serine/threonine-protein kinase D1) up-regulates the activity of NLRP3 by phosphorylation.
  Evidence (PMID 28716882; Homo sapiens): PKD at the Golgi phosphorylates NLRP3 to release it from mitochondria-associated endoplasmic reticulum membranes, allowing for assembly of the mature inflammasome in the cytosol. These data thus suggest that PKD activity at the Golgi is sufficient to activate the NLRP3 inflammasome.

ARIH2 (E3 ubiquitin-protein ligase ARIH2) up-regulates the activity of NLRP3 by ubiquitination.
  Evidence (PMID 30755589; Homo sapiens): ARIH2 can ubiquitinate NLRP3 via the NACHT domain of NLRP3, and the RING2 domain of ARIH2 is required for NLRP3 ubiquitination 65. Overexpression of ARIH2 promotes NLRP3 ubiquitination and inhibits NLRP3 inflammasome activation 65.

PELI2 (E3 ubiquitin-protein ligase pellino homolog 2) up-regulates the activity of NLRP3 by ubiquitination.
  Evidence (PMID 29674674; Homo sapiens): Pellino2 promotes ubiquitination of NLRP3. We now demonstrate that Pellino2 can promote increased production of mature bioactive IL-1beta by facilitating activation of the NLRP3 inflammasome.

FBXL2 (F-box/LRR-repeat protein 2) destabilizes NLRP3 by binding at Trp73 (KAWAMAVwIFAAINR).
  Evidence (PMID 26037928; Homo sapiens, A-549 cell): LPS exposure reduces the ubiquitin-mediated proteasomal processing of NALP3 by inducing levels of an E3 ligase component, FBXO3, which targets FBXL2. The latter is an endogenous mediator of NALP3 degradation. FBXL2 recognizes Trp-73 within NALP3 for interaction and targets Lys-689 within NALP3 for ubiquitin ligation and degradation.

KCNJ8 (ATP-sensitive inward rectifier potassium channel 8) down-regulates the activity of NLRP3 by binding.
  Evidence (PMID 31387986; Homo sapiens): We further show that Kir6.1 physically associates with NLRP3 and thus inhibits the interactions between the NLRP3 inflammasome subunits. Our results reveal a previously unrecognized function of Kir6.1 as a negative regulator of the NLRP3 inflammasome

LYN (Tyrosine-protein kinase Lyn) down-regulates NLRP3 by phosphorylation at Tyr918 (NQNLTHLyLRGNTLG).
  Evidence (PMID 34699250; Homo sapiens): Lyn phosphorylates NLRP3 at Tyr 918 and controls NLRP3 ubiquitination. Therefore, our data collectively indicate that Lyn inhibits the NLRP3 inflammasome in vivo.

PKA (protein family: PRKACA, PRKACG, PRKACB) down-regulates the activity of NLRP3 by phosphorylation at Ser295 (HKIVRKPsRILFLMD).
  Evidence (PMID 27548431; in vitro): PKA directly phosphorylated the cytoplasmic receptor NLRP3 and attenuated its ATPase function. We found that Ser295 in human NLRP3 was critical for rapid inhibition and PKA phosphorylation.

Cullin 1-RBX1-Skp1 (complex: RBX1, SKP1, CUL1) destabilizes NLRP3 by polyubiquitination at Lys689 (GFLHNMPkEEEEEEK).
  Evidence (PMID 26037928; Homo sapiens, A-549 cell): LPS exposure reduces the ubiquitin-mediated proteasomal processing of NALP3 by inducing levels of an E3 ligase component, FBXO3, which targets FBXL2. The latter is an endogenous mediator of NALP3 degradation. FBXL2 recognizes Trp-73 within NALP3 for interaction and targets Lys-689 within NALP3 for ubiquitin ligation and degradation.

MicroRNA-223 (non-coding RNA) destabilizes NLRP3 by post transcriptional regulation.
  Evidence (PMID 39252576; Homo sapiens, HK-2 cell): MicroRNA-223 alleviates inflammatory response in renal ischemia-reperfusion injury by targeting c

TRIM31 (E3 ubiquitin-protein ligase TRIM31) destabilizes NLRP3 by ubiquitination.
  Evidence (PMID 27929086; Homo sapiens): Taken together, these data indicated that TRIM31 directly induced the K48-linked ubiquitination of NLRP3 through its E3 ligase activity. Taken together, these results indicated that TRIM31 could promote proteasomal degradation of NLRP3.

TRIM65 (E3 ubiquitin-protein ligase TRIM65) down-regulates the activity of NLRP3 by ubiquitination.
  Evidence (PMID 34512673; Homo sapiens): These results suggest that TRIM65 could inhibit the activation of the NLRP3 inflammasome in response to multiple agonists. Thus, TRIM65 deficiency impairs NLRP3 ubiquitination and enhances NLRP3 inflammasome activation, but has no effects on AIM2 or IPAF inflammasome activation.